Reaction catalysed:
- L-tryptophan + O2 + H(+) = 3-indoleglycolaldehyde + NH4(+) + CO2
Rhea reactions: L-tryptophan + O2 + H(+) = 3-indoleglycolaldehyde + NH4(+) + CO2 (RHEA:22620)

This is EC 1.13.99.3, tryptophan 2'-dioxygenase.
Other names: indole-3-alkane alpha-hydroxylase; tryptophan side-chain alpha,beta-oxidase; tryptophan side-chain oxidase; TSO
Class: Oxidoreductases (EC 1.-.-.-) > Acting on single donors with incorporation of molecular oxygen (oxygenases). The oxygen incorporated need not be derived from O2 (EC 1.13.-.-) > Miscellaneous (EC 1.13.99.-)
Comments:
- Acts on a number of indole-3-alkane derivatives, oxidizing the 3-side-chain in the 2'-position.
- Best substrates are L-tryptophan and 5-hydroxy-L-tryptophan.
